11beta-hydroxyandrost-4-ene-3,17-dione + NAD(+) = androst-4-ene-3,11,17-trione + NADH + H(+)
Rhea reaction RHEA:69408

Participants:
- 11beta-hydroxyandrost-4-ene-3,17-dione [11β-hydroxyandrost-4-ene-3,17-dione]: CHEBI:27967; formula C19H26O3, charge 0; SMILES C[C@]12CCC(=O)C=C1CC[C@@H]1[C@@H]2[C@@H](O)C[C@]2(C)C(=O)CC[C@@H]12
- NAD(+) [NAD(1−)]: CHEBI:57540; formula C21H26N7O14P2, charge -1; SMILES NC(=O)c1ccc[n+]([C@@H]2O[C@H](COP(=O)([O-])OP(=O)([O-])OC[C@H]3O[C@@H](n4cnc5c(N)ncnc54)[C@H](O)[C@@H]3O)[C@@H](O)[C@H]2O)c1
- androst-4-ene-3,11,17-trione [adrenosterone]: CHEBI:2495; formula C19H24O3, charge 0; SMILES C[C@]12CCC(=O)C=C1CC[C@@H]1[C@@H]2C(=O)C[C@]2(C)C(=O)CC[C@@H]12
- NADH [NADH(2−)]: CHEBI:57945; formula C21H27N7O14P2, charge -2; SMILES NC(=O)C1=CN([C@@H]2O[C@H](COP(=O)([O-])OP(=O)([O-])OC[C@H]3O[C@@H](n4cnc5c(N)ncnc54)[C@H](O)[C@@H]3O)[C@@H](O)[C@H]2O)C=CC1
- H(+) [hydron]: CHEBI:15378; formula H, charge 1; SMILES [H+]
Reaction SMILES (left to right): [H][C@@]12CCC3=CC(=O)CC[C@]3(C)[C@@]1([H])[C@@H](O)C[C@]1(C)C(=O)CC[C@@]21[H].NC(=O)C1=CC=C[N+]([C@@H]2O[C@H](COP(=O)([O-])OP(=O)([O-])OC[C@H]3O[C@@H](N4C=NC5=C4N=CN=C5N)[C@H](O)[C@@H]3O)[C@@H](O)[C@H]2O)=C1>>[H][C@@]12CCC3=CC(=O)CC[C@]3(C)[C@@]1([H])C(=O)C[C@]1(C)C(=O)CC[C@@]21[H].NC(=O)C1=CN([C@@H]2O[C@H](COP(=O)([O-])OP(=O)([O-])OC[C@H]3O[C@@H](N4C=NC5=C4N=CN=C5N)[C@H](O)[C@@H]3O)[C@@H](O)[C@H]2O)C=CC1.[H+]
Status: approved, chemically balanced.
Gene Ontology function: GO:0070523 11-beta-hydroxysteroid dehydrogenase (NAD+) activity
Specific form of: an 11beta-hydroxysteroid + NAD(+) = an 11-oxosteroid + NADH + H(+) (RHEA:53116)

Enzymes curated in Swiss-Prot (7 proteins, 7 organisms):
- Homo sapiens (Human): HSD11B2, 11-beta-hydroxysteroid dehydrogenase type 2 (P80365; physiological direction left-to-right; experimental; PMID:23685396, PMID:27927697)
- Bos taurus (Bovine): HSD11B2, 11-beta-hydroxysteroid dehydrogenase type 2 (O77667; physiological direction left-to-right; by similarity)
- Danio rerio (Zebrafish) (Brachydanio rerio): hsd11b2, 11-beta-hydroxysteroid dehydrogenase type 2 (F1QLP1; physiological direction left-to-right; by similarity)
- Mus musculus (Mouse): Hsd11b2, 11-beta-hydroxysteroid dehydrogenase type 2 (P51661; physiological direction left-to-right; by similarity)
- Oryctolagus cuniculus (Rabbit): HSD11B2, 11-beta-hydroxysteroid dehydrogenase type 2 (P51976; physiological direction left-to-right; by similarity)
- Ovis aries (Sheep): HSD11B2, 11-beta-hydroxysteroid dehydrogenase type 2 (P50168; physiological direction left-to-right; by similarity)
- Rattus norvegicus (Rat): Hsd11b2, 11-beta-hydroxysteroid dehydrogenase type 2 (P50233; physiological direction left-to-right; by similarity)

Literature: PMID:23685396, PMID:27927697
